# CDP-ribitol
KEGG compound C00789
Also called: CDP-L-ribitol; CDP 5-ester with D-ribitol

Properties
* Formula: C14H25N3O15P2
* Exact mass: 537.0761
* Mol weight: 537.31

Reactions
* CTP + D-Ribitol 5-phosphate <=> Diphosphate + CDP-ribitol (R02921, EC 2.7.7.40)
* CDP-ribitol + 4-O-[(2R)-1-Glycerophospho]-N-acetyl-beta-D-mannosaminyl-(1->4)-N-acetyl-alpha-D-glucosaminyl-diphospho-ditrans,octacis-undecaprenol <=> CMP + 4-O-[1-D-Ribitylphospho-(2R)-1-glycerophospho]-N-acetyl-beta-D-mannosaminyl-(1->4)-N-acetyl-alpha-D-glucosaminyl-diphospho-ditrans,octacis-undecaprenol (R11613, EC 2.7.8.46)
* n CDP-ribitol + 4-O-[1-D-Ribitylphospho-(2R)-1-glycerophospho]-N-acetyl-beta-D-mannosaminyl-(1->4)-N-acetyl-alpha-D-glucosaminyl-diphospho-ditrans,octacis-undecaprenol <=> n CMP + 4-O-[(1-D-Ribitylphospho)n-(1-D-ribitylphospho)-(2R)-1-glycerophospho]-N-acetyl-beta-D-mannosaminyl-(1->4)-N-acetyl-alpha-D-glucosaminyl-diphospho-ditrans,octacis-undecaprenol (R11614, EC 2.7.8.47)
* 4-O-Di[(2R)-1-glycerophospho]-N-acetyl-beta-D-mannosaminyl-(1->4)-N-acetyl-alpha-D-glucosaminyl-diphospho-ditrans,octacis-undecaprenol + n CDP-ribitol <=> 4-O-(D-Ribitylphospho)n-di[(2R)-1-glycerophospho]-N-acetyl-beta-D-mannosaminyl-(1->4)-N-acetyl-alpha-D-glucosaminyl-diphospho-ditrans,octacis-undecaprenol + n CMP (R11621, EC 2.7.8.14)
* Phospho-core M3 + CDP-ribitol <=> G13093 + CMP (R12294, EC 2.7.8.-)
* G13093 + CDP-ribitol <=> G13094 + CMP (R12295, EC 2.7.8.-)
* CDP-ribitol + G13196 <=> CMP + G13197 (R12818)
* CDP-ribitol + 4-O-[(2R)-1-Glycerophospho]-N-acetyl-beta-D-mannosaminyl-(1->4)-N-acetyl-alpha-D-glucosaminyl-diphospho-ditrans,octacis-undecaprenol <=> CMP + Und-PP-GlcNAc-ManNAc-GroP-RboP (R12864, EC 2.7.8.46)
* n CDP-ribitol + Und-PP-GlcNAc-ManNAc-GroP-RboP <=> n CMP + PolyRboP-WTA (R12865, EC 2.7.8.47)
* n CDP-ribitol + G13172 <=> n CMP + G13173 (R12869, EC 2.7.8.14)

Pathways
* Pentose and glucuronate interconversions (map00040)
* Mannose type O-glycan biosynthesis (map00515)
* Teichoic acid biosynthesis (map00552)
* Metabolic pathways (map01100)

Modules
* O-glycan biosynthesis, mannose type (core M3) (M00872)

Networks
* O-Glycan biosynthesis (nt06013)

Cross-references
* CAS: 3506-17-0
* PubChem: 4047
* ChEBI: 16022
* PDB-CCD: V2V[PDBj]
* J-GLOBAL: J2.620.993E
